LAT
Type: protein
Organism: Homo sapiens
Identifier: O43561
Protein name: Linker for activation of T-cells family member 1

Targets:
1. LAT up-regulates GRB2 by binding. PMID 23150273, PMID 10811803
2. LAT up-regulates the activity of PI3K (complex) by binding. PMID 11368773
3. LAT up-regulates the activity of PIK3CA by binding; regulator modified by phosphorylation:Tyr161;Tyr200. PMID 11368773
4. LAT up-regulates the activity of PIK3R1 by binding; regulator modified by phosphorylation:Tyr161;Tyr200. PMID 11368773
5. LAT up-regulates the activity of PIK3R2 by binding; regulator modified by phosphorylation:Tyr161;Tyr200. PMID 11368773
6. LAT up-regulates the activity of PLCG1 by binding; regulator modified by phosphorylation:Tyr161;Tyr200. PMID 11368773
7. LAT up-regulates the activity of VAV1 by binding; regulator modified by phosphorylation:Tyr255;Tyr220. PMID 11368773